Enzyme: 4-hydroxy-3-prenylbenzoate synthase
EC 1.13.12.23
Class: Oxidoreductases > Acting on single donors with incorporation of molecular oxygen (oxygenases) > With incorporation of one atom of oxygen (internal monooxygenases or internal mixed-function oxidases)
Systematic name: 4-hydroxy-3-prenylmandelate:oxygen oxidoreductase (4-hydroxy-3-prenylbenzoate forming)
Also called: CloR; novR (gene name)

Reaction
4-hydroxy-3-prenylmandelate + O2 = 4-hydroxy-3-prenylbenzoate + CO2 + H2O

Reactions in KEGG
3-Dimethylallyl-4-hydroxymandelic acid + Oxygen <=> 3-Dimethylallyl-4-hydroxybenzoate + CO2 + H2O (R06759)

Substrates
4-hydroxy-3-prenylmandelate; O2

Products
4-hydroxy-3-prenylbenzoate; CO2; H2O

Pathways
Novobiocin biosynthesis (map00401)
Biosynthesis of secondary metabolites (map01110)

Comment
Isolated from the bacterium Streptomyces roseochromogenes DS 12976. A bifunctional enzyme involved in clorobiocin biosynthesis that also catalyses the activity of EC 1.13.11.83, 4-hydroxy-3-prenylphenylpyruvate oxygenase.

Orthologs
4-hydroxy-3-prenylphenylpyruvate oxygenase / 4-hydroxy-3-prenylbenzoate synthase (novR, cloR, K12708)

History
EC 1.13.12.23 created 2017

References
Pojer F et al. CloR, a bifunctional non-heme iron oxygenase involved in clorobiocin biosynthesis. J Biol Chem 278:30661-8 (2003) PMID:12777382
